Organism: Schizosaccharomyces pombe (strain 972 / ATCC 24843) (Fission yeast)

Sub-pathway: heme A from heme O
Step 1 of 1: Heme A synthase-mitochondrial ferredoxin fusion protein, gene etp1, UniProt Q10361, EC 1.17.99.9
  Fe(II)-heme o + 2 A + H2O => Fe(II)-heme a + 2 AH2 [RHEA:63388]
  Cofactors: heme b, [2Fe-2S] cluster
  Location: [Heme A synthase etp1(cd)]: Mitochondrion inner membrane; Multi-pass membrane protein. [Mitochondrial ferredoxin etp1(fd)]: Mitochondrion matrix
  Evidence for the pathway: by similarity

Pathway: heme A biosynthesis (porphyrin-containing compound metabolism) in Schizosaccharomyces pombe (strain 972 / ATCC 24843) (Fission yeast).
